# integrin beta-like protein 1
KEGG ortholog K29080
Symbol: ITGBL1
